OR52B2 (olfactory receptor, family 52, subfamily B, member 2)
Signalling relations curated in SPIKE. Organism: Homo sapiens.

Member of: Olfactory receptors-F52 (family)